EC 3.4.22.15: cathepsin L (BRENDA) (part 20 of 22)

Cloning:
- amplification of cDNA by PCR, PCR-products cloned into Pichia pastoris expression vector pPIC9K with His-tag, transformation of Pichia pastoris strain GS115, 4 days of expression; Homo sapiens, Mus musculus [Mihelic 2008]
- cardiac over-expression in mice; Homo sapiens [Tang 2009]
- cell culture of endothelial progenitor cells, inhibitor glucose at higher concentrations dose-dependently decreases endothelial progenitor cells invasion, coincubation of glucose in higher concentrations and inhibitor N-benzyloxycarbonyl-Phe-Phe-fluoromethylketone does not decrease further endothelial progenitor cell invasion, high glucose concentrations decreases cathepsin L expression level but not cathepsin L mRNA level, reduced cathepsin L expression in patients with diabetes mellitus; Homo sapiens [Urbich 2008]
- cloned from the hepatopancreas, DNA and amino acid sequence determination and analysis, phylogenetic analysis and tree; Haliotis discus hannai [Shen 2015]
- DNA and amino acid sequence determination and analysis, sequence comparisons and phylogenetic analysis, recombinant expression in Spodoptera frugiperda SF9 cells using the baculovirus expression system, subcloning in Escherichia coli DH10Bac cells; Taenia solium [Leon-Janampa 2019]
- expressed in Escherichia coli; Homo sapiens [Schilling 2009]
- expressed in Escherichia coli BL21(DE3) cells; Patiria pectinifera, Clonorchis sinensis [Lee 2012, Li 2012]
- expressed in Escherichia coli M15[pRep4] cell; Toxoplasma gondii [Larson 2009]
- expressed in Escherichia coli strain BL21 (DE3); Homo sapiens [Novinec 2007]
- expressed in mouse thymus; Homo sapiens [Sevenich 2010]
- expressed in Mus musculus; Homo sapiens [Sevenich 2006, Sever 2007]
- expressed in Mus musculus 3T3-L1 pre-adipocytes; Homo sapiens [Yang 2007]
- expressed in Mus musculus heart; Homo sapiens [Spira 2007]
- expressed in Mus musculus TM4 Sertoli cells; Rattus norvegicus [Visone 2009]
- expressed in PC-12 cells; Mus musculus [Funkelstein 2008]
- expressed in Pichia pastoris; Homo sapiens, Fasciola gigantica [Chowdhury 2008, Shenoy 2011, Ramalho 2014, Sansri 2015]
- expressed in Pichia pastoris strain GS115; Fasciola gigantica [Sansri 2013]
- expressed in Pichia pastoris strain X-33; Homo sapiens [Fairhead 2008a, Fairhead 2008b]
- expressed in yeast; Fasciola hepatica, Fasciola gigantica [Norbury 2011]
- expression in Escherichia coli; Schistosoma mansoni, Clostridioides difficile [Michel 1995, Janoir 2007]
- expression in Escherischia coli; Clonorchis sinensis [Li 2009b]
- expression in monkey CV-1 cells; Mus musculus [Troen 1987]
- expression in Pichia pastoris; Homo sapiens [Puzer 2004, Fairhead 2008c]
- mutants expressed in Pichia pastoris; Homo sapiens [Lecaille 2007]
- pro-(cathepsin L); Homo sapiens [Gal 1988]
- real-time PCR enzyme expression analysis, enzyme in vitro translation; Helicoverpa armigera [Yang 2017]
- recombinant expression of His6-tagged mature domain of CsCPL (CsCPL-m) in inclusion bodies in Escherichia coli; Clonorchis sinensis [Ma 2019]
- recombinant expression of rhodesain in Pichia pastoris; Trypanosoma brucei rhodesiense [Jefferson 2016]
- the cDNA codes for a preproregion of 108 amino acids. The putative proregion of 86 amino acids which contains the characteristic conserved ERFNIN motif, is fused with a His6 tag, expressed in Escherichia coli; Paramecium tetraurelia [V÷lkel 1996]
- the pro-mature enzyme of cathepsin L is expressed in Escherichia coli DH5alphaMCR cells as a fusion protein with glutathione S-transferase in a pGEX-4 T-1 vector; Misgurnus mizolepis [Ahn 2010]

Purification:
- 3 chromatography steps; Spodoptera frugiperda [Johnson 2005]
- ammonium sulfate precipitation, column chromatography, Toyopearl HW-55 F gel filtration; Dosidicus gigas [Cardenas-Lopez 2009]
- ammonium sulfate precipitation, DEAE-Sephacel gel filtration, Sephacryl S-100 gel filtration, SP Sepharose fast flow chromatography, and Con A Sepharose chromatography; Hypophthalmichthys molitrix [Liu 2006b]
- ammonium sulfate precipitation, Phenyl-Sepharose column chromatography, and SP-Sepharose column chromatography; Homo sapiens [Fairhead 2008b]
- butyl-Sepharose column chromatography; Homo sapiens [Lecaille 2007]
- cathepsin L exists in Chinese hamster ovary cell culture fluids obtained from cell lines expressing different products and cleaves a variety of recombinant proteins including monoclonal antibodies, antibody fragments, bispecific antibodies, and fusion proteins. Product fragmentation is caused by copurification of the cysteine protease, Cathepsin L. Therefore, characterization its chromatographic behavior is essential to ensure robust manufacturing and sufficient shelf life. The chromatographic behaviors of Cathepsin L using a variety of techniques including affinity, cation exchange, anion exchange, and mixed mode chromatography are systematically evaluated. Copurification of cathepsin L on nonaffinity modalities is principally because of similar retention on the stationary phase and not through interactions with product. Cathespin L exhibits a broad elution profile in cation exchange chromatography (CEX) likely because of its different forms. Affinity purification is free of fragmentation issue, making affinity capture the best mitigation of cathepsin L. When affinity purification is not feasible, a high pH wash on CEX can effectively remove cathepsin L but results in significant product loss, while anion exchange chromatography operates in flow-through mode does not efficiently remove cathepsin L. Mixed mode chromatography, using adsorption resin in this example, provides robust clearance over wide process parameter range (pH 7.7, 50 mM NaCl), making it an ideal technique to clear cathepsin L, method developent and evaluation, overview. Fragmentation does not occur at pH 7.0 at both 25°C and 37°C, suggesting that the protease is nearly inactive under neutral pH conditions. At pH 5.0 and pH 6.0, while the fragmentation is barely detectable at 25°C, it is pronounced at 37°C. The results suggest that the presence of the proteolytic activity under mildly acidic conditions (commonly used for formulation) still poses a significant threat to long-term product stability; Cricetulus griseus [Luo 2019]
- CM Sepharose column chromatography; Homo sapiens [Adams-Cioaba 2011]
- complex of cathepsin L and the MHC class II-associated invariant chain fragment from human kidney that has stabilizing and inhibitory effect; Homo sapiens [Ogrinc 1993]
- from body wall; Apostichopus japonicus [Zhu 2008a]
- glutathione Sepharose column chromatography, and gel filtration; Patiria pectinifera [Lee 2012]
- glutathione-Sepharose column chromatography; Misgurnus mizolepis [Ahn 2010]
- heparin-Sepharose chromatography; Homo sapiens [Fairhead 2008a]
- His Bind column chromatography; Clonorchis sinensis [Li 2012]
- in a single-chain form and in a form of proteolytically active complexes with an endogenous cystatin; Papio ursinus [Coetzer 1995]
- native enzyme is purified from the hepatopancreas by ammonium sulfate fractionation, cation exchange chromatography, and preparative gel filtration; Haliotis discus hannai [Shen 2015]
- Ni-NTA column chromatography; Toxoplasma gondii [Larson 2009]
- Ni-Sepharose 6 Fast Flow column, eluted with binding buffer containing 500 mM imidazole, activation of immature cathepsin L by dialysis, Sephadex-75 HR column, dialysis, blocked with 10-fold molar excess of methyl-methanethiosulfonate; Homo sapiens, Mus musculus [Mihelic 2008]
- Ni2+-NTA affinity column chromatography; Fasciola gigantica [Sansri 2013]
- Ni2+-NTA column chromatography, and gel filtration; Fasciola gigantica [Sansri 2015]
- nickel-chelating Sepharose column chromatography; Fasciola gigantica [Norbury 2011]
- nickel-chelating Sepharose column chromatography, gel filtration; Fasciola hepatica [Norbury 2011]
- partial; Homo sapiens [Reilly 1989]
- partial purification by gel filtration; Priacanthus macracanthus [Hu 2010]
- partial purification by Superdex-75 gel filtration; Homo sapiens [Puchi 2010]
- proteolytically active complex of the proteinase with an endogenous inhibitor of cysteine proteinases; Ovis aries [Pike 1992]
- recombinant enzyme; Clonorchis sinensis [Li 2009b]
- recombinant refolded His6-tagged mature domain of CsCPL (CsCPL-m) from inclusion bodies of Escherichia coli; Clonorchis sinensis [Ma 2019]
- recombinant rhodesain from Pichia pastoris; Trypanosoma brucei rhodesiense [Jefferson 2016]
- Sephacryl S200 gel filtration and CM-Sephadex gel filtration; Rattus norvegicus [Ohshita 2006]
- Sepharose 6B column chromatography; Gadus chalcogrammus [Hu 2007b]
- SP-Sepharose column chromatography, High S Cartridge column chromatography and Concanavalin A-Sepharose 4B affinity column chromatography; Decapterus maruadsi [Zhong 2012]
- the enzyme binds to concanavalin A, but not to Lens culinaris agglutinin, Ricinus communis agglutinin 120 (RCA120), and wheat germ agglutinin; Homo sapiens [BRENDA reference 755110]
- to homogeneity; Homo sapiens [Meh 2005, Zheng 2004]

Renaturation:
- recombinant His6-tagged mature domain of CsCPL (CsCPL-m) solubilized from Escherichia coli inclusion bodies by dialysis through stepwise dilution of urea (6 to 1 M) in 20 mM Tris-HCl and 5 mM EDTA buffer (pH 8.0). Finally, the urea is removed by dialysis using phosphate-buffered saline, pH 7.4; Clonorchis sinensis [Ma 2019]
- the optimum cathepsin L renaturation buffer consists of 50 mM Tris, 4 mM GSH, 0.5 mM GSSG, 300 mM MgSO4, 0.05% (w/v) 3-(3-cholamidopropyl)-dimethylammonio-1-propane sulfonate, 0.04 mM propetide, at pH 7.75 and 16°C; Homo sapiens [Schilling 2009]
- using 100 mM Tris-HCl, pH 8.0, 1 mM EDTA, 20% (v/v) glycerol, 250 mM L-arginine, 2 mM reduced glutathione, 1 mM oxidized glutathione; Toxoplasma gondii [Larson 2009]

Application:
- CATL gene sequences are useful for diagnosis, population genotyping and evolutionary studies of Trypanosoma theileri; Trypanosoma theileri [Rodrigues 2010]
- diagnostics (specificity and sensitivity of cathepsin L activity is a diagnostic biomarker for proteinuria); Homo sapiens [Cao 2017]
- diagnostics the enzyme is a candidate antigen to diagnose porcine cysticercosis via ELISA immunoassay; Taenia solium [Leon-Janampa 2019]
- drug development (a clickable and tagless activity-based probe of cathepsin L probe is a highly effective tool in dissecting cathepsin L biology at the proteome levels in both normal physiology and human diseases, thereby facilitating drug-discovery efforts targeting cathepsin L); Homo sapiens [Dana 2019]
- medicine (activation of the Nipah virus fusion protein depends on a low pH value and the activity of cathepsin L in host cells); Chlorocebus aethiops [Diederich 2008]
- medicine (cathepsin L expression in cardiomyocytes blunts cardiac hypertrophy through blocking of Akt/GSK3beta signaling. Constitutive cardiac over-expression of cathepsin L in mice attenuates the hypertropic response, markedly reduces apoptosis, and fibrosis); Homo sapiens [Tang 2009]
- medicine (cathepsin L inhibition in combination with conventional chemotherapy is a promising therapy in cancer treatment); Homo sapiens [Lankelma 2010]
- medicine (cathepsin L inhibition not only reverses but also prevents the development of drug resistance to doxorubicin, tamoxifen, imatinib, trichostatin A, and flutamide); Homo sapiens [Zheng 2009]
- medicine (cathepsin L is a potential biomarker for prognosis of nasopharyngeal carcinoma and contributes to nasopharyngeal carcinoma metastasis. Patients with overexpression of cathepsin L in tumor tissue have worse 5-year survival than those without such expression patter); Homo sapiens [Xu 2009]
- medicine (cathepsin L is a target in the treatment of patients with metastatic bone disease); Homo sapiens [Leto 2010]
- medicine (endothelial progenitor cells of patients with type 2 diabetes reveal profoundly decreased cathepsin L expression and activity); Homo sapiens [Urbich 2008]
- medicine (expression of lysosomal cathepsin L is significantly increased in atherosclerotic plaques with formation of the necrotic core and rupture of the cap. In those plaques, cathepsin L is associated mainly with CD68-positive macrophages, whereas significant lower levels of smooth muscle cell actin are detected. The expression of cathepsin L in these plaques is also correlated with apoptosis and the stress protein ferritin. Plaques from symptomatic patients show greater increased levels of cathepsin L than those from asymptomatic patients. Human monocyte-derived macrophages from coronary artery disease patients show significantly higher levels of cathepsin L, cellular lipids and apoptosis versus cells from matched healthy donors. 7beta-hydroxycholesterol significantly enhances cathepsin L in cells from healthy donors but not in cells from coronary artery disease patients. Macrophage apoptosis is significantly correlated with expression of cathepsin L in cell nuclei and membranes); Homo sapiens [Li 2009a]
- medicine (in vivo a tumor hypoxic environment up-regulates cathepsin L expression which promotes tumor progression); Homo sapiens [Jean 2008]
- medicine (infection of HL-60 cells with Anaplasma phagocytophilum results in elevated cathepsin L activity and the proteolysis of CDP. Blocking the action of cathepsin L with a chemical inhibitor or siRNA causes a marked reduction in the degree of Anaplasma phagocytophilum infection. Increasing cathepsin L activity is a strategy used by Anaplasma phagocytophilum to alter CDP activity and thereby globallly influence neutrophil function); Homo sapiens [Thomas 2008]
- medicine (mice lacking the activity of cathepsin B, cathepsin L, or cathepsin S are similar to wild-type in their ability to control the growth and dissemination of Mycobacterium tuberculosis); Mus musculus [Nepal 2008]
- medicine (serum cathepsin L levels are significantly higher in patients with coronary heart disease than in those without coronary heart disease. Patients with unstable angina pectoris have higher serum cathepsin L levels than those with stable angina pectoris. Of patients with acute coronary syndrome, those with acute myocardial infarction have higher serum cathepsin L levels than those with unstable angina pectoris, and patients with previous myocardial infarction have the highest levels. Serum cathepsin L associates positively with number of coronary branch luminal narrowings, Gensini scores, high-sensitivity C-reactive protein, fasting glucose, and cigarette smokers, but inversely with high-density lipoprotein and apolipoprotein A1); Homo sapiens [Liu 2009]
- medicine (subcutaneous injections of recombinant pro-enzyme of Fasciola gigantica in mice elicit high levels of protection against challenge infections with the Fasciola gigantica metacercariae); Fasciola gigantica [Sansri 2015]
- medicine (survival of patients with colorectal cancer is inversely associated with staining intensity in the epithelial cytoplasm and stromal nuclei. In different colorectal cell lines and in vivo tumors, pro- and active cathepsin L isoforms are present in both the cytoplasm and nuclear samples, with pro-cathepsin L at 50 kDa and active cathepsin L at 25 kDa. Purified nuclear and cytoplasmic fractions show cathepsin L activity); Homo sapiens [Sullivan 2009]
- medicine (targeted expression of the cytotoxic cathepsin L splice variant DELTActsl is useful in management of cancer); Homo sapiens [Sansanwal 2010]
- medicine (the cathepsin L/total protein ratio is a useful index of the skin conditions in humans); Homo sapiens [Yamaguchi 2009]
- medicine (the enzyme is a target for vaccine and chemotherapy for controlling Fasciola gigantica infection); Fasciola gigantica [Sansri 2013]
- medicine (treatment of isolated bovine coronary arteries with cathepsin L markedly attenuates endothelium-dependent vasodilator responses to bradykinin or A23187 by 56% and 69%, respectively. The inhibitory effect of cathepsin L on endothelium-dependent vasodilator responses can be significantly reversed by pre-incubation of the arteries with O2- scavenger, Tiron, or neutralizing anti-endostatin antibody. Cathepsin L dose-dependently increases endostatin production in coronary arteries. Cathepsin L decreases bradykinin- and A23187-induced NO levels in the intact endothelium, but it has no effect on Ca2+ response to these vasodilators. Cathepsin L-induced reduction of NO is restored by the pretreatment of an anti-endostatin antibody. Cathepsin L increases O2- production which can be markedly attenuated by the NAD(P)H oxidase inhibitors, apocynin or anti-endostatin antibody); Bos taurus [Zhang 2009]
- medicine (treatment with cathepsin L inhibitors significantly reduces the replication of caliciviruses); feline calicivirus, Murine norovirus 1, Porcine enteric sapovirus [Shivanna 2014]
- medicine in patients with colorectal cancer, the protease antigen levels are significantly higher compared with other groups. At the time of clinical detection proteases cathepsin B, cathepsin L and urokinase-type plasminogen activator and its inhibitor are more sensitive indicators for colorectal cancer than commonly used tumor markers. Determination of cathepsin B, cathepsin L and urokinase-type plasminogen activator and its inhibitor have a major prognostic impact in patients with colorectal cancer; Homo sapiens [Herszenyi 2008]
- pharmacology (chloroquine inhibits the infection with live Nipah virus and Hendra virus at a concentration of 1 microM in vitro. The mechanism for the antiviral action likely is the inhibition of cathepsin L, which is essential for the processing of the viral fusion glycoprotein and the maturation of newly budding virions); Homo sapiens [Porotto 2009]
- pharmacology (treatment of isolated bovine coronary arteries with cathepsin L markedly attenuates endothelium-dependent vasodilator responses to bradykinin or A23187 by 56% and 69%, respectively. The inhibitory effect of cathepsin L on endothelium-dependent vasodilator responses can be significantly reversed by pre-incubation of the arteries with O2- scavenger, Tiron, or neutralizing anti-endostatin antibody. Cathepsin L dose-dependently increases endostatin production in coronary arteries. Cathepsin L decreases bradykinin- and A23187-induced NO levels in the intact endothelium, but it has no effect on Ca2+ response to these vasodilators. Cathepsin L-induced reduction of NO is restored by the pretreatment of an anti-endostatin antibody. Cathepsin L increases O2- production which can be markedly attenuated by the NAD(P)H oxidase inhibitors, apocynin or anti-endostatin antibody); Bos taurus [Zhang 2009]

References:
[Reilly 1989] Reilly, J.J.; Mason, R.W.; Chen, P.; Joseph, L.J.; Sukhatme, V.P.; Yee, R.; Chapman, H.A. Synthesis and processing of cathepsin L, an elastase, by human alveolar macrophages (1989), Biochem. J., 257, 493-498.
[Troen 1987] Troen, B.R.; Gal, S.; Gottesman, M.M. Sequence and expression of the cDNA for MEP (major excreted protein), a transformation-regulated secreted cathepsin (1987), Biochem. J., 246, 731-735.
[Gal 1988] Gal, S.; Gottesman, M.M. Isolation and sequence of a cDNA for human pro-(cathepsin L) (1988), Biochem. J., 253, 303-306.
[Coetzer 1995] Coetzer, T.H.T.; Dennehy, K.M.; Pike, R.N.; Dennison, C. Baboon (Papio ursinus) cathepsin L: purification, characterization and comparison with human and sheep cathepsin L (1995), Comp. Biochem. Physiol. B, 112, 429-439.
[Ogrinc 1993] Ogrinc, T.; Dolenc, I.; Ritonja, A.; Turk, V. Purification of the complex of cathepsin L and the MHC class II-associated invariant chain fragment from human kidney (1993), FEBS Lett., 336, 555-559.
[V÷lkel 1996] V÷lkel, H.; Kurz, U.; Linder, J.; Klumpp, S.; Gnau, V.; Jung, G.; Schultz, J.E. Cathepsin L is an intracellular and extracellular protease in Paramecium tetraurelia. Purification, cloning, sequencing and specific inhibition by its expressed propeptide (1996), Eur. J. Biochem., 238, 198-206.
[Michel 1995] Michel, A.; Ghoneim, H.; Resto, M.; Klinkert, M.Q.; Kunz, W. Sequence, characterization and localization of a cysteine proteinase cathepsin L in Schistosoma mansoni (1995), Mol. Biochem. Parasitol., 73, 7-18.
[Pike 1992] Pike, R.N.; Coetzer, T.H.T.; Dennison, C. Proteolytic active complexes of cathepsin L and a cysteine proteinase inhibitor. Purification and demonstration of their formation in vitro (1992), Arch. Biochem. Biophys., 294, 623-629.
[Puzer 2004] Puzer, L.; Cotrin, S.S.; Alves, M.F.; Egborge, T.; Araujo, M.S.; Juliano, M.A.; Juliano, L.; Broemme, D.; Carmona, A.K. Comparative substrate specificity analysis of recombinant human cathepsin V and cathepsin L (2004), Arch. Biochem. Biophys., 430, 274-283.
[Johnson 2005] Johnson, G.D.; Jiang, W. Characterization of cathepsin L secreted by Sf21 insect cells (2005), Arch. Biochem. Biophys., 444, 7-14.
[Meh 2005] Meh, P.; Pavsic, M.; Turk, V.; Baici, A.; Lenarcic, B. Dual concentration-dependent activity of thyroglobulin type-1 domain of testican: specific inhibitor and substrate of cathepsin L (2005), Biol. Chem., 386, 75-83.
[Zheng 2004] Zheng, X.; Chou, P.M.; Mirkin, B.L.; Rebbaa, A. Senescence-initiated reversal of drug resistance: specific role of cathepsin L (2004), Cancer Res., 64, 1773-1780.
[Fairhead 2008a] Fairhead, M.; Kelly, S.M.; van der Walle, C.F. A heparin binding motif on the pro-domain of human procathepsin L mediates zymogen destabilization and activation (2008), Biochem. Biophys. Res. Commun., 366, 862-867.
[Sevenich 2006] Sevenich, L.; Pennacchio, L.A.; Peters, C.; Reinheckel, T. Human cathepsin L rescues the neurodegeneration and lethality in cathepsin B/L double-deficient mice (2006), Biol. Chem., 387, 885-891.
[Ohshita 2006] Ohshita, T.; Hiroi, Y. Cathepsin L plays an important role in the lysosomal degradation of L-lactate dehydrogenase (2006), Biosci. Biotechnol. Biochem., 70, 2254-2261.
[Hu 2007b] Hu, Y.; Morioka, K.; Itoh, Y. Hydrolysis of surimi paste from walleye pollock (Theragra chalcogramma) by cysteine proteinase cathepsin L and effect of the proteinase inhibitor (E-64) on gelation (2007), Food Chem., 104, 702-708.
[Liu 2006b] Liu, H.; Yin, L.; Zhang, N.; Li, S.; Ma, C. Purification and characterization of cathepsin L from the muscle of silver carp (Hypophthalmichthys molitrix) (2006), J. Agric. Food Chem., 54, 9584-9591.
[Spira 2007] Spira, D.; Stypmann, J.; Tobin, D.J.; Petermann, I.; Mayer, C.; Hagemann, S.; Vasiljeva, O.; Guenther, T.; Schuele, R.; Peters, C.; Reinheckel, T. Cell type-specific functions of the lysosomal protease cathepsin L in the heart (2007), J. Biol. Chem., 282, 37045-37052.
[Novinec 2007] Novinec, M.; Grass, R.N.; Stark, W.J.; Turk, V.; Baici, A.; Lenarcic, B. Interaction between human cathepsins K, L, and S and elastins: mechanism of elastinolysis and inhibition by macromolecular inhibitors (2007), J. Biol. Chem., 282, 7893-7902.
[Sever 2007] Sever, S.; Altintas, M.M.; Nankoe, S.R.; Moeller, C.C.; Ko, D.; Wei, C.; Henderson, J.; del Re, E.C.; Hsing, L.; Erickson, A.; Cohen, C.D.; Kretzler, M.; Kerjaschki, D.; Rudensky, A.; Nikolic, B.; Reiser, J. Proteolytic processing of dynamin by cytoplasmic cathepsin L is a mechanism for proteinuric kidney disease (2007), J. Clin. Invest., 117, 2095-2104.
[Chowdhury 2008] Chowdhury, S.F.; Joseph, L.; Kumar, S.; Tulsidas, S.R.; Bhat, S.; Ziomek, E.; Menard, R.; Sivaraman, J.; Purisima, E.O. Exploring inhibitor binding at the S subsites of cathepsin L (2008), J. Med. Chem., 51, 1361-1368.
[Funkelstein 2008] Funkelstein, L.; Toneff, T.; Hwang, S.R.; Reinheckel, T.; Peters, C.; Hook, V. Cathepsin L participates in the production of neuropeptide Y in secretory vesicles, demonstrated by protease gene knockout and expression (2008), J. Neurochem., 106, 384-391.
[Yang 2007] Yang, M.; Zhang, Y.; Pan, J.; Sun, J.; Liu, J.; Libby, P.; Sukhova, G.K.; Doria, A.; Katunuma, N.; Peroni, O.D.; Guerre-Millo, M.; Kahn, B.B.; Clement, K.; Shi, G.P. Cathepsin L activity controls adipogenesis and glucose tolerance (2007), Nat. Cell Biol., 9, 970-977.
[Fairhead 2008b] Fairhead, M.; van der Walle, C.F. The heavy-light chain loop of human cathepsin-L modulates its activity and stability (2008), Protein Pept. Lett., 15, 47-53.
[Lecaille 2007] Lecaille, F.; Chowdhury, S.; Purisima, E.; Broemme, D.; Lalmanach, G. The S2 subsites of cathepsins K and L and their contribution to collagen degradation (2007), Protein Sci., 16, 662-670.
[Liu 2009] Liu, Y.; Li, X.; Peng, D.; Tan, Z.; Liu, H.; Qing, Y.; Xue, Y.; Shi, G.P. Usefulness of serum cathepsin L as an independent biomarker in patients with coronary heart disease (2009), Am. J. Cardiol., 103, 476-481.
[Li 2009a] Li, W.; Kornmark, L.; Jonasson, L.; Forssell, C.; Yuan, X.M. Cathepsin L is significantly associated with apoptosis and plaque destabilization in human atherosclerosis (2009), Atherosclerosis, 202, 92-102.
[Jean 2008] Jean, D.; Rousselet, N.; Frade, R. Cathepsin L expression is up-regulated by hypoxia in human melanoma cells: role of its 5-untranslated region (2008), Biochem. J., 413, 125-134.
[Zhu 2008a] Zhu, B.W.; Zhao, L.L.; Sun, L.M.; Li, D.M.; Murata, Y.; Yu, L.; Zhang, L. Purification and characterization of a cathepsin L-like enzyme from the body wall of the sea cucumber Stichopus japonicus (2008), Biosci. Biotechnol. Biochem., 72, 1430-1437.
[Herszenyi 2008] Herszenyi, L.; Farinati, F.; Cardin, R.; Istvan, G.; Molnar, L.D.; Hritz, I.; De Paoli, M.; Plebani, M.; Tulassay, Z. Tumor marker utility and prognostic relevance of cathepsin B, cathepsin L, urokinase-type plasminogen activator, plasminogen activator inhibitor type-1, CEA and CA 19-9 in colorectal cancer (2008), BMC Cancer, 8, 194.
[Fairhead 2008c] Fairhead, M.; Johnson, K.A.; Kowatz, T.; McMahon, S.A.; Carter, L.G.; Oke, M.; Liu, H.; Naismith, J.H.; van der Walle, C.F. Crystal structure and silica condensing activities of silicatein alpha-cathepsin L chimeras (2008), Chem. Commun. (Camb. ), 15, 1765-1767.
[Thomas 2008] Thomas, V.; Samanta, S.; Fikrig, E. Anaplasma phagocytophilum increases cathepsin L activity, thereby globally influencing neutrophil function (2008), Infect. Immun., 76, 4905-4912.
[Sullivan 2009] Sullivan, S.; Tosetto, M.; Kevans, D.; Coss, A.; Wang, L.; ODonoghue, D.; Hyland, J.; Sheahan, K.; Mulcahy, H.; OSullivan, J. Localization of nuclear cathepsin L and its association with disease progression and poor outcome in colorectal cancer (2009), Int. J. Cancer, 125, 54-61.
[Mihelic 2008] Mihelic, M.; Dobersek, A.; Guncar, G.; Turk, D. Inhibitory fragment from the p41 form of invariant chain can regulate activity of cysteine cathepsins in antigen presentation (2008), J. Biol. Chem., 283, 14453-14460.
[Nepal 2008] Nepal, R.M.; Vesosky, B.; Turner, J.; Bryant, P. DM, but not cathepsin L, is required to control an aerosol infection with Mycobacterium tuberculosis (2008), J. Leukoc. Biol., 84, 1011-1018.
[Urbich 2008] Urbich, C.; Dernbach, E.; Roessig, L.; Zeiher, A.M.; Dimmeler, S. High glucose reduces cathepsin L activity and impairs invasion of circulating progenitor cells (2008), J. Mol. Cell. Cardiol., 45, 429-436.
[Tang 2009] Tang, Q.; Cai, J.; Shen, D.; Bian, Z.; Yan, L.; Wang, Y.X.; Lan, J.; Zhuang, G.Q.; Ma, W.Z.; Wang, W. Lysosomal cysteine peptidase cathepsin L protects against cardiac hypertrophy through blocking AKT/GSK3beta signaling (2009), J. Mol. Med., 87, 249-260.
[Porotto 2009] Porotto, M.; Orefice, G.; Yokoyama, C.; Mungall, B.; Realubit, R.; Sganga, M.; Aljofan, M.; Whitt, M.; Glickman, F.; Moscona, A. Simulating henipavirus multicycle replication in a screening assay leads to identification of a promising candidate for therapy (2009), J. Virol., 83, 5148-5155.
[Zhang 2009] Zhang, F.; Zhang, Y.; Li, P.L. Dependence of cathepsin L-induced coronary endothelial dysfunction upon activation of NAD(P)H oxidase (2009), Microvasc. Res., 78, 45-50.
[Li 2009b] Li, Y.; Hu, X.; Liu, X.; Xu, J.; Hu, F.; Ma, C.; Yu, X. Molecular cloning and analysis of stage and tissue-specific expression of Cathepsin L-like protease from Clonorchis sinensis (2009), Parasitol. Res., 105, 447-452.
[Diederich 2008] Diederich, S.; Thiel, L.; Maisner, A. Role of endocytosis and cathepsin-mediated activation in Nipah virus entry (2008), Virology, 375, 391-400.
[Sevenich 2010] Sevenich, L.; Hagemann, S.; Stoeckle, C.; Tolosa, E.; Peters, C.; Reinheckel, T. Expression of human cathepsin L or human cathepsin V in mouse thymus mediates positive selection of T helper cells in cathepsin L knock-out mice (2010), Biochimie, 92, 1674-1680.
[Zheng 2009] Zheng, X.; Chu, F.; Chou, P.; Gallati, C.; Dier, U.; Mirkin, B.; Mousa, S.; Rebbaa, A. Cathepsin L inhibition suppresses drug resistance in vitro and in vivo: A putative mechanism (2009), Am. J. Physiol. Cell Physiol., 296, C65-C74.
[Ahn 2010] Ahn, S.J.; Sung, J.H.; Kim, N.Y.; Lee, A.R.; Jeon, S.J.; Lee, J.S.; Kim, J.K.; Chung, J.K.; Lee, H.H. Molecular cloning, expression, and characterization of cathepsin L from mud loach (Misgurnus mizolepis) (2010), Appl. Biochem. Biotechnol., 162, 1858-1871.
[Schilling 2009] Schilling, K.; Körner, A.; Sehmisch, S.; Kreusch, A.; Kleint, R.; Benedix, Y.; Schlabrakowski, A.; Wiederanders, B. Selectivity of propeptide-enzyme interaction in cathepsin L-like cysteine proteases (2009), Biol. Chem., 390, 167-174.
[Leto 2010] Leto, G.; Sepporta, M.V.; Crescimanno, M.; Flandina, C.; Tumminello, F.M. Cathepsin L in metastatic bone disease: therapeutic implications (2010), Biol. Chem., 391, 655-664.
[Visone 2009] Visone, T.; Charron, M.; Wright, W.W. Activation and repression domains within the promoter of the rat cathepsin L gene orchestrate sertoli cell-specific and stage-specific gene transcription in transgenic mice (2009), Biol. Reprod., 81, 571-579.
[Xu 2009] Xu, X.; Yuan, G.; Liu, W.; Zhang, Y.; Chen, W. Expression of cathepsin L in nasopharyngeal carcinoma and its clinical significance (2009), Exp. Oncol., 31, 102-105.
[Cardenas-Lopez 2009] Cardenas-Lopez, J.; Haard, N. Identification of a cysteine proteinase from Jumbo squid (Dosidicus gigas) hepatopancreas as cathepsin L (2009), Food Chem., 112, 442-447.
[Larson 2009] Larson, E.T.; Parussini, F.; Huynh, M.H.; Giebel, J.D.; Kelley, A.M.; Zhang, L.; Bogyo, M.; Merritt, E.A.; Carruthers, V.B. Toxoplasma gondii cathepsin L is the primary target of the invasion-inhibitory compound morpholinurea-leucyl-homophenyl-vinyl sulfone phenyl (2009), J. Biol. Chem., 284, 26839-26850.
[Puchi 2010] Puchi, M.; Garcia-Huidobro, J.; Cordova, C.; Aguilar, R.; Dufey, E.; Imschenetzky, M.; Bustos, P.; Morin, V. A new nuclear protease with cathepsin L properties is present in Hela and Caco-2 cells (2010), J. Cell. Biochem., 111, 1099-1106.
[Hu 2010] Hu, Y.; Morioka, K.; Itoh, Y. Participation of cysteine protease cathepsin L in the gel disintegration of red bulleye (Priacanthus macracanthus) surimi gel paste (2010), J. Sci. Food Agric., 90, 370-375.
[Lankelma 2010] Lankelma, J.M.; Voorend, D.M.; Barwari, T.; Koetsveld, J.; Van der Spek, A.H.; De Porto, A.P.; Van Rooijen, G.; Van Noorden, C.J. Cathepsin L, target in cancer treatment? (2010), Life Sci., 86, 225-233.
[Rodrigues 2010] Rodrigues, A.C.; Garcia, H.A.; Ortiz, P.A.; Cortez, A.P.; Martinkovic, F.; Paiva, F.; Batista, J.S.; Minervino, A.H.; Campaner, M.; Pral, E.M.; Alfieri, S.C.; Teixeira, M.M. Cysteine proteases of Trypanosoma (Megatrypanum) theileri: Cathepsin L-like gene sequences as targets for phylogenetic analysis, genotyping diagnosis (2010), Parasitol. Int., 59, 318-325.
[Sansanwal 2010] Sansanwal, P.; Shukla, A.A.; Das, T.K.; Chauhan, S.S. Truncated human cathepsin L, encoded by a novel splice variant, exhibits altered subcellular localization and cytotoxicity (2010), Protein Pept. Lett., 17, 238-245.
[Yamaguchi 2009] Yamaguchi, M.; Tahara, Y.; Makino, T.; Shimizu, T.; Date, A. Comparison of cathepsin L activity in cheek and forearm stratum corneum in young female adults (2009), Skin Res. Technol., 15, 370-375.
[Norbury 2011] Norbury, L.J.; Beckham, S.; Pike, R.N.; Grams, R.; Spithill, T.W.; Fecondo, J.V.; Smooker, P.M. Adult and juvenile Fasciola cathepsin L proteases: different enzymes for different roles (2011), Biochimie, 93, 604-611.
[Shenoy 2011] Shenoy, R.T.; Sivaraman, J. Structural basis for reversible and irreversible inhibition of human cathepsin L by their respective dipeptidyl glyoxal and diazomethylketone inhibitors (2011), J. Struct. Biol., 173, 14-19.
[Adams-Cioaba 2011] Adams-Cioaba, M.A.; Krupa, J.C.; Xu, C.; Mort, J.S.; Min, J. Structural basis for the recognition and cleavage of histone H3 by cathepsin L (2011), Nat. Commun., 2, 197.
[Janoir 2007] Janoir, C.; Pechine, S.; Grosdidier, C.; Collignon, A. Cwp84, a surface-associated protein of Clostridium difficile, is a cysteine protease with degrading activity on extracellular matrix proteins (2007), J. Bacteriol., 189, 7174-7180.
[Sansri 2013] Sansri, V.; Changklungmoa, N.; Chaichanasak, P.; Sobhon, P.; Meemon, K. Molecular cloning, characterization and functional analysis of a novel juvenile-specific cathepsin L of Fasciola gigantica (2013), Acta Trop., 128, 76-84.
[Lee 2012] Lee, A.R.; Bak, H.J.; Kim, N.Y.; Kim, M.S.; Go, H.J.; Han, J.W.; Ahn, S.J.; Park, N.G.; Chung, J.K.; Lee, H.H. Cloning, heterologous expression, and enzymatic characterization of cathepsin L from starfish (Asterina pectinifera) (2012), Biosci. Biotechnol. Biochem., 76, 2342-2346.
[Ramalho 2014] Ramalho, S.D.; De Sousa, L.R.; Nebo, L.; Maganhi, S.H.; Caracelli, I.; Zukerman-Schpector, J.; Lima, M.I.; Alves, M.F.; Da Silva, M.F.; Fernandes, J.B.; Vieira, P.C. Triterpenoids as novel natural inhibitors of human cathepsin L (2014), Chem. Biodivers., 11, 1354-1363.
[Zhong 2012] Zhong, C.; Cai, Q.; Liu, G.; Sun, L.; Hara, K.; Su, W.; Cao, M. Purification and characterisation of cathepsin L from the skeletal muscle of blue scad (Decapterus maruadsi) and comparison of its role with myofibril-bound serine proteinase in the degradation of myofibrillar proteins (2012), Food Chem., 133, 1560-1568.
[Li 2012] Li, Y.; Huang, Y.; Hu, X.; Liu, X.; Ma, C.; Zhao, J.; Wu, Z.; Xu, J.; Yu, X. 41.5-kDa Cathepsin L protease from Clonorchis sinensis: expression, characterization, and serological reactivity of one excretory-secretory antigen (2012), Parasitol. Res., 111, 673-680.
[Sansri 2015] Sansri, V.; Meemon, K.; Changklungmoa, N.; Kueakhai, P.; Chantree, P.; Chaichanasak, P.; Lorsuwannarat, N.; Itagaki, T.; Sobhon, P. Protection against Fasciola gigantica infection in mice by vaccination with recombinant juvenile-specific cathepsin L (2015), Vaccine, 33, 1596-1601.
[Shivanna 2014] Shivanna, V.; Kim, Y.; Chang, K.O. Endosomal acidification and cathepsin L activity is required for calicivirus replication (2014), Virology, 464-465, 287-295.
[Dana 2019] Dana, D.; Garcia, J.; Bhuiyan, A.I.; Rathod, P.; Joo, L.; Novoa, D.A.; Paroly, S.; Fath, K.R.; Chang, E.J.; Pathak, S.K. Cell penetrable, clickable and tagless activity-based probe of human cathepsin L (2019), Bioorg. Chem., 85, 505-514 .
[Luo 2019] Luo, H.; Tie, L.; Cao, M.; Hunter, A.K.; Pabst, T.M.; Du, J.; Field, R.; Li, Y.; Wang, W.K. Cathepsin L causes proteolytic cleavage of chinese-hamster-ovary cell expressed proteins during processing and storage identification, characterization, and mitigation (2019), Biotechnol. Prog., 35, e2732 .
[Jefferson 2016] Jefferson, T.; McShan, D.; Warfield, J.; Ogungbe, I.V. Screening and identification of inhibitors of Trypanosoma brucei cathepsin L with antitrypanosomal activity (2016), Chem. Biol. Drug Des., 87, 154-158 .
[Shen 2015] Shen, J.D.; Cai, Q.F.; Yan, L.J.; Du, C.H.; Liu, G.M.; Su, W.J.; Ke, C.; Cao, M.J. Cathepsin L is an immune-related protein in Pacific abalone (Haliotis discus hannai) - purification and characterization (2015), Fish Shellfish Immunol., 47, 986-995 .
[Yang 2017] Yang, C.; Lin, X.W.; Xu, W.H. Cathepsin L participates in the remodeling of the midgut through dissociation of midgut cells and activation of apoptosis via caspase-1 (2017), Insect Biochem. Mol. Biol., 82, 21-30 .
[Cao 2017] Cao, Y.; Liu, X.; Li, Y.; Lu, Y.; Zhong, H.; Jiang, W.; Chen, A.F.; Billiar, T.R.; Yuan, H.; Cai, J. Cathepsin L activity correlates with proteinuria in chronic kidney disease in humans (2017), Int. Urol. Nephrol., 49, 1409-1417 .
[Ma 2019] Ma, C.; Liang, K.; Tang, L.; He, S.; Liu, X.; He, M.; Li, Y. Identification and characteristics of a cathepsin L-like cysteine protease from Clonorchis sinensis (2019), Parasitol. Res., 118, 829-835 .
[BRENDA reference 755110] BRENDA reference 755110 
[Leon-Janampa 2019] Leon-Janampa, N.; Liendo, R.; Gilman, R.H.; Padilla, C.; Garcia, H.H.; Gonzales, A.; Sheen, P.; Pajuelo, M.J.; Zimic, M.; Zimic, M. Characterization of a novel cathepsin L-like protease from Taenia solium metacestodes for the immunodiagnosis of porcine cysticercosis (2019), Vet. Parasitol., 267, 9-16 .